4-(3-(4-cyanophenoxy)propyl)-1H-imidazole
Mus musculus, Comparative Toxicogenomics Database, MeSH C101618

Interactions in context:
- 4-(3-(4-cyanophenoxy)propyl)-1H-imidazole binds to and affects the activity of HRH3 protein (PMID 8809168)
